MNXR155222: Chitinase intracellular

Reaction: N-acetyl-D-glucosamine (MNXM1105935) = Chitin monomer (MNXM92167) + H2O (WATER)
Not balanced or not checked.

The same reaction in each source database:
- BiGG CHITN1 (Chitinase intracellular): N-Acetyl-D-glucosamine = H2O H2O + Chitin  monomer  C8H13NO5
